3,3'-T2AM (cpd23700) in ModelSEED biochemistry

formula C14H14I2NO2, charge 1, mass 481.0; SMILES [NH3+]CCc1ccc(Oc2ccc(O)c(I)c2)c(I)c1; InChIKey RKRRCKUQQDVLGU-UHFFFAOYSA-O

Synonyms: 3,3'-diiodothyronamine; 4-[4-(2-aminoethyl)-2-iodo-phenoxy]-2-iodo-phenol

MetaCyc CPD-13017

Formed in:
- 3,3',5-triiodothyronamine + Donor-H2 <=> H+ + I- + Acceptor + 3,3'-T2AM (rxn22347)
- 3,3',5'-triiodothyronamine + Donor-H2 <=> H+ + I- + Acceptor + 3,3'-T2AM (rxn22349)
Consumed in:
- 3,3'-T2AM + Donor-H2 <=> H+ + I- + Acceptor + 3-iodothyronamine (rxn22351)
- 3,3'-T2AM + Donor-H2 <=> H+ + I- + Acceptor + 3'-iodothyronamine (rxn22352)